# WNK lysine deficient protein kinase
KEGG ortholog K08867
Symbol: WNK, PRKWNK
EC: 2.7.11.1

Pathways
- Parathyroid hormone synthesis, secretion and action (map04928)

Diseases
- Renal tubular acidosis type 4 (H00243)
- Hereditary sensory and autonomic neuropathy (H00265)
- Renal tubular acidosis (H02310)
- Prieto syndrome (H02765)

Functional classification
- KEGG Orthology (KO) > Brite Hierarchies > Protein families: metabolism > Protein kinases
- KEGG Orthology (KO) > Brite Hierarchies > Protein families: metabolism > Protein phosphatases and associated proteins
- Enzymes > 2. Transferases > 2.7  Transferring phosphorus-containing groups > 2.7.11  Protein-serine/threonine kinases > 2.7.11.1  non-specific serine/threonine protein kinase
- Protein kinases > Serine/threonine kinases: Other > Wnk family
- Protein phosphatases and associated proteins > Protein serine/threonine phosphatases > Phosphoprotein phosphatases (PPPs) > Protein phosphatase-1 > PP1-interacting proteins (PIPs)

Genes in model organisms
- Homo sapiens (human): WNK1, WNK4, WNK3, WNK2
- Mus musculus (house mouse): Wnk1, Wnk3, Wnk4, Wnk2
- Drosophila melanogaster (fruit fly): Wnk
- Caenorhabditis elegans (nematode): wnk-1
- Arabidopsis thaliana (thale cress): WNK7, WNK10, WNK1, WNK6, WNK2, WNK3, WNK5, WNK9, WNK8, AT5G55560, WNK4
- Rattus norvegicus (rat): Wnk1, Wnk4, Wnk2, Wnk3
- Danio rerio (zebrafish): wnk1a, wnk4a, wnk2, wnk4b, wnk1b, wnk3
- Oryza sativa japonica (Japanese rice): OsWNK4, OsJ_16836, OsWNK3, MEK1, OsWNK5, OsWNK7, OsWNK6, OsWNK8, OsWNK9

References
- Verissimo F and Jordan P. WNK kinases, a novel protein kinase subfamily in multi-cellular organisms. Oncogene 20:5562-9 (2001) doi:10.1038/sj.onc.1204726
